Reaction: dioxygen (CHEBI:15379) + 2-oxoglutarate(2-) (CHEBI:16810) + (2R,3S,4S)-leucocyanidin (CHEBI:11412) => carbon dioxide (CHEBI:16526) + succinate(2-) (CHEBI:30031) + (+)-taxifolin (CHEBI:17948) + water (CHEBI:15377)

Mechanism proposal 1 (rating 3 of 3): In the first stage of the reaction the iron (II) ion acts as a nucleophile to attack molecular oxygen, thus reducing it to a peroxide radical, and oxidising iron (II) to iron (III). The radical then reacts with the 2C of the 2 oxoglutarate to create an unstable intermediate which loses CO2 to give iron IV with a double bond formed to oxygen. The reduction of iron to Fe (III) then allows the double bond to break, so that the oxygen can strip a proton from the substrate quercetin to leave a radical. The radical then allows the OH to break its bond to the iron, forming iron (II) and an acetal. Deprotonation of the acetal by Lys 213 results in the return of the OH to the Iron (II), now acting as a Lewis acid, and forms the product Anthocyanidin.
Step 1. Fe(II) transfers an electron to the triplet state dioxygen.
Step 2. The superoxide attacks the keto group of 2-oxoglutarate.
Step 3. There is oxidative decarboxylation, resulting in the formation of succinate, CO2 and the ferryl species.
Step 4. The ferryl oxygen abstracts a proton from leucocyanidin to form a radical intermediate.
Step 5. The hydroxide adds to the radical intermediate, reducing Fe(III) to Fe(II) and forming an acetal.
Step 6. Lys213 acts as a base to deprotonate the acetal intermediate, causing the elimination of the hydroxyl and formation of a carbon-carbon double bond.
Step 7. In an inferred step the product of step 6 tautomerises to form the taxifolin product. The succinate product and hydroxyl are released from the Fe(II) centre and the native state of the enzyme is restored.
Chemical components: overall product formed, keto-enol tautomerisation, electron transfer, intermediate collapse, radical formation, decarboxylation, coordination to a metal ion, bimolecular elimination, intermediate formation, native state of enzyme regenerated, radical termination
References: (PMID:11796114)

Catalytic residues:
- His232 (His232 in PDB 1gp5 chain A, CATH 2.60.120.330): metal ligand
- His288 (His288 in PDB 1gp5 chain A, CATH 2.60.120.330): metal ligand
- Asp234 (Asp234 in PDB 1gp5 chain A, CATH 2.60.120.330): metal ligand
- Lys213 (Lys213 in PDB 1gp5 chain A, CATH 2.60.120.330): proton acceptor, proton donor, proton relay

The enzyme is anthocyanidin synthase (EC 1.14.20.4), M-CSA entry 685. Reference protein: LDOX (Q96323) of Arabidopsis thaliana (Mouse-ear cress).
The 2-oxoglutarate dependent enzyme anthocyanidin synthase is able to catalyse the synthesis of anthocyanidin from quercetin, a vital step in the synthesis of flavoids and flavones in plant cells. The reaction is coupled to the decarboxylation of 2-oxoglutarate to form succinate. It is part of the family of 2OG dependent non-haem iron oxygenases, which use 2-oxoglutarate as a cosubstrate and Iron (II) as a cofactor in their reaction mechanisms. The enzyme is of particular interest to geneticists as a mutated form is responsible for the original tall/dwarf dimorphism observed in peas by Mendel.
